ptpn6 (ZFIN:ZDB-GENE-030131-7513)
Organism: Danio rerio
Type: Gene Ontology causal activity model

Annotated activities:
- ptpn6 acts causally upstream of or within innate immune response [PMID 23335748]